Temozolomide (JP19/USAN/INN)
KEGG drug D06067
Also called: Temodal (TN); Temodar (TN)

[Properties]
- Formula: C6H6N6O2
- Exact mass: 194.0552
- Mol weight: 194.15

[Efficacy]
- Antineoplastic, Alkylating agent

[Diseases]
- Glioblastoma
- Anaplastic astrocytoma

[Targets]
- DNA

[Class]
- Antineoplastic
- DG01677  Alkylating agent

[Classification]
- Anatomical Therapeutic Chemical (ATC) classification > L ANTINEOPLASTIC AND IMMUNOMODULATING AGENTS > L01 ANTINEOPLASTIC AGENTS > L01A ALKYLATING AGENTS > L01AX Other alkylating agents > L01AX03 Temozolomide
- USP drug classification > Antineoplastics > Alkylating Agents > Alkylating Agents, Other > Temozolomide
- Therapeutic category of drugs in Japan > 4  Agents affecting cellular function > 42  Antineoplastics > 421  Alkylating agents > 4219  Others
- Drug groups > Antineoplastic > DG01677  Alkylating agent
- Drugs listed in the Japanese Pharmacopoeia > Chemicals
- New drug approvals in the USA [br08319.html] > New molecular entities and new therapeutic biological products
- New drug approvals in Europe [br08329.html] > European public assessment reports (EPAR) authorised medicine
- New drug approvals in Japan [br08318.html] > Drugs with new active ingredients
- New drug approvals in the USA, Europe and Japan [br08328.html] > Approval dates by FDA, EMA and PMDA

[Comment]
- Therapeutic category: 4219
- ATC code: L01AX03
- Product: D06067<JP/US>

[Cross-references]
- CAS: 85622-93-1
- PubChem: 47207725
- ChEBI: 72564
- LigandBox: D06067
- J-GLOBAL: J171.234I
